Reaction: UDP + Keratan sulfate I biosynthesis, precursor 13 = UDP-N-acetyl-alpha-D-glucosamine + Keratan sulfate I biosynthesis, precursor 12
Not balanced or not checked.
Compounds:
- UDP (MNXM1102128; chebi:58223), C9H11N2O12P2, charge -3, SMILES O=C1C=CN([C@@H]2O[C@H](COP(=O)([O-])OP(=O)([O-])[O-])[C@@H](O)[C@H]2O)C(=O)N1
- Keratan sulfate I biosynthesis, precursor 13 (MNXM11949; biggM:ksi_pre13)
- UDP-N-acetyl-alpha-D-glucosamine (MNXM1104529; chebi:57705), C17H25N3O17P2, charge -2, SMILES CC(=O)N[C@H]1[C@@H](OP(=O)([O-])OP(=O)([O-])OC[C@H]2O[C@@H](N3C=CC(=O)NC3=O)[C@H](O)[C@@H]2O)O[C@H](CO)[C@@H](O)[C@@H]1O
- Keratan sulfate I biosynthesis, precursor 12 (MNXM11948; biggM:ksi_pre12)

The same reaction in each source database:
- BiGG: H+ + Keratan sulfate I biosynthesis, precursor 13 + UDP C9H11N2O12P2 = Keratan sulfate I biosynthesis, precursor 12 + UDP-N-acetyl-D-glucosamine

Names: N-acetyllactosaminide beta-1,3-N-acetylglucosaminyltransferase, Golgi apparatus

Source identifiers: BiGG AG13T8g
MetaNetX MNXR95522
